4 reactions in ModelSEED biochemistry, ordered through shared intermediates.

1. RXN0-5298.c (rxn26305): alpha-L-fucopyranose <=> beta-L-fucopyranose. EC 5.1.3.-, 5.1.3.29; dG'0 0.0 +/- 0.0 kcal/mol (eQuilibrator)
2. unnamed reaction (rxn48181): alpha-L-fucopyranose <=> L-Fuculose. EC 5.3.1.25; dG'0 0.2 +/- 0.6 kcal/mol (openTECR)
3. ATP:L-fuculose 1-phosphotransferase (rxn02319): ATP + L-Fuculose <=> ADP + H+ + L-Fuculose1-phosphate. EC 2.7.1.51; dG'0 -3.1 +/- 1.5 kcal/mol (dGPredictor)
4. L-Fuculose-1-phosphate lactaldehyde-lyase (rxn01620): L-Fuculose1-phosphate <=> Glycerone-phosphate + L-Lactaldehyde. EC 4.1.2.17; dG'0 4.7 +/- 0.0 kcal/mol (openTECR)

The MetaCyc pathway above is fucose degradation.
Classes: Sugar Degradation; Carbohydrate Degradation; Degradation/Utilization/Assimilation
Contained in: superpathway of fucose and rhamnose degradation